What Does Androgen Receptor Signaling Pathway in Sertoli Cells During Normal Spermatogenesis Tell Us?
What Does Androgen Receptor Signaling Pathway in Sertoli Cells During Normal Spermatogenesis Tell Us?. Jia-Ming Wang, et al. Front Endocrinol (Lausanne). 2022;13:838858. PMC8908322, F3

Function of the AR signaling pathway in SCs in spermatogenesis. AR dimers in the nucleus can bind to the ARE of GATA-2 to inhibit its expression. Downregulated protein levels of GATA-2 downregulate Wt1 and β1-integrin to promote SSC differentiation. The AR also promotes SSC differentiation by repressing Wnt5a. However, the precise pathway between AR and Wnt5a remains unknown. Through unknown pathway, AR allows SCs to secret GDNF for SSC maintenance (shown in green dotted line). Testosterone can also induce the expression of Igf3 through a non-classical signaling pathway to promote SSC differentiation. Through an unknown pathway, the AR represses the expression of Nrg1, Egf, Btc and Ngfr to induce the onset of meiosis (shown in orange). To protect GCs from apoptosis during meiosis, AR dimers bind to the AREs in the promoters of Rhox5 and Hsf1. Upregulated protein levels of Rhox5 repress Unc5c expression (shown in brown). Downregulation of Hsf1 can also protect GCs from apoptosis (shown in brown). Also, AR signaling in SCs can inhibit UCHL1 expression in spermatocytes to prevent them from apoptosis (shown in brown). In addition, the clearance of apoptotic cells is also important. Testosterone inhibits miR-471-5p and thereby upregulates the expression of Dock1, ATG12, BECN1 and TFCPR1, resulting in clearance by SCs (shown in red). Elmo1 upregulation by AR dimerization can also promote this process (shown in red). During spermiogenesis and spermiation, non-classical signaling induces the expression of testin, which is needed for proper adherence junctions (AJ) dynamics (purple solid line). The residual body from the maturing sperm will be absorbed by the concerted action of Stx5a, Picalm and Eea1 (shown in green). AR dimers also bind to the coactivator Src1 to induce the expression of Stx5a and to the corepressor NCoR1 to repress the expression of Picalm and Eea1. Spermatid development is also regulated by AR signaling. AR signaling in SCs induce GRTH and PMCA4 transcription and expression in spermatids which will promote their development and motility respectively (shown in blue line). Sperm release is facilitated by Src-mediated molecular processes (indicated by the purple dotted line). ‘?’ indicates an unknown pathway.

Text mining of the figure suggests these Homo sapiens genes: AR, NRG1, EGF, BTC, NGFR, PICALM, HSF1, UNC5C, GC, ATG12, GATA2, EGFR
